Reaction: cyclohexyl isocyanide (MNXM1108181) + H2O (WATER) = N-cyclohexylformamide (MNXM3667)
Mass and charge balanced.
Compounds:
- cyclohexyl isocyanide (MNXM1108181; chebi:17966), C7H11N, charge 0, SMILES [C-]#[N+]C1CCCCC1
- H2O (WATER; mnx:WATER), H2O, charge 0, SMILES [H]O[H]
- N-cyclohexylformamide (MNXM3667; chebi:17945), C7H13NO, charge 0, SMILES O=CNC1CCCCC1

The same reaction in each source database:
- KEGG: N-Cyclohexylformamide <=> Cyclohexyl isocyanide + H2O
- MetaCyc: N-cyclohexylformamide <= H2O + cyclohexyl-isocyanide
- Rhea: N-cyclohexylformamide = cyclohexyl isocyanide + H2O

Names: N-cyclohexylformamide hydro-lyase; cyclohexyl-isocyanide hydratase
EC numbers: 4.2.1.103 (cyclohexyl-isocyanide hydratase)
Source identifiers: KEGG R05771, MetaCyc 4.2.1.103-RXN, Rhea 18197
MetaNetX MNXR198720
